HAPA (III)-glutathione complex (cpd46541) in ModelSEED biochemistry

formula C26H36AsN7O13S2, charge -2, mass 793.651; SMILES Nc1cc([As](SC[C@H](NC(=O)CC[C@H]([NH3+])C(=O)[O-])C(=O)NCC(=O)[O-])SC[C@H](NC(=O)CC[C@H]([NH3+])C(=O)[O-])C(=O)NCC(=O)[O-])ccc1O; InChIKey DSRGTQHCJQNHLA-OTRWWLKZSA-L

Synonyms: (3-amino-4-hydroxyphenyl)arsonous acid:glutathione complex

MetaCyc CPD-24372

Formed in:
- 2 GSH + (3-amino-4-hydroxyphenyl)arsonous acid => 2 H2O + HAPA (III)-glutathione complex (rxn59935)
Consumed in:
- H2O + S-Adenosyl-L-methionine + Red-Thioredoxin + HAPA (III)-glutathione complex <=> S-Adenosyl-homocysteine + 2 GSH + H+ + Ox-Thioredoxin + (3-amino-4-hydroxyphenyl)(methyl)arsinous acid (rxn58348)